UBE2D3
Type: protein
Organism: Homo sapiens
Identifier: P61077
Protein name: Ubiquitin-conjugating enzyme E2 D3

Curated causal relations that act on it:
1. Ub:E1 (UBA1 substrate) (complex: UBA1, Ubiquitin) up-regulates the activity of UBE2D3 by ubiquitination.
  Evidence (PMID 34199813; Homo sapiens): The ubiquitination process is mediated sequentially by three classes of enzymes consisting of a Ub-activating enzyme E1, a Ub-conjugating enzyme E2, and a Ub ligase E3. Ub is first activated by E1 in an adenosine 5′-triphosphate (ATP)-dependent manner t
2. Ub:E1 (UBA6 substrate) (complex: UBA6, Ubiquitin) up-regulates the activity of UBE2D3 by ubiquitination.
  Evidence (PMID 34199813; Homo sapiens): The ubiquitination process is mediated sequentially by three classes of enzymes consisting of a Ub-activating enzyme E1, a Ub-conjugating enzyme E2, and a Ub ligase E3. Ub is first activated by E1 in an adenosine 5′-triphosphate (ATP)-dependent manner t
3. CTBP1 (C-terminal-binding protein 1) represses the expression of UBE2D3 by transcriptional regulation (indirect).
  Evidence (PMID 21044962; Homo sapiens, breast cancer cell line): knockdown of SLUG in SLUG-high breast cancer cells elevated the levels of UbcH5c while decreasing the level of cyclin D1 protein. SLUG is recruited at the E2-box sequence at the UbcH5c gene promoter along with the corepressor CtBP1 and the effector HDAC1 to silence the expression of this gene.
4. HDAC1 (Histone deacetylase 1) represses the expression of UBE2D3 by transcriptional regulation (indirect).
  Evidence (PMID 21044962; Homo sapiens, breast cancer cell line): knockdown of SLUG in SLUG-high breast cancer cells elevated the levels of UbcH5c while decreasing the level of cyclin D1 protein. SLUG is recruited at the E2-box sequence at the UbcH5c gene promoter along with the corepressor CtBP1 and the effector HDAC1 to silence the expression of this gene.
5. SNAI2 (Zinc finger protein SNAI2) represses the expression of UBE2D3 by transcriptional regulation (indirect).
  Evidence (PMID 21044962; Homo sapiens, breast cancer cell line): knockdown of SLUG in SLUG-high breast cancer cells elevated the levels of UbcH5c while decreasing the level of cyclin D1 protein. SLUG is recruited at the E2-box sequence at the UbcH5c gene promoter along with the corepressor CtBP1 and the effector HDAC1 to silence the expression of this gene.